Simplified diagram of the canonical TGFB pathway
Current Research on the Control Mechanisms of Cell Survival and Proliferation as Potential Interaction Sites with Pentacyclic Triterpenoids in Ovarian Cancer. Arkadiusz Orchel, et al. Int J Mol Sci. 2025 Dec;26(23). PMC12691802, F12

Simplified diagram of the canonical TGF-β pathway. Ligand binding to the receptor phosphorylates the Smad2/3 complex, which, upon association with Smad4, translocates to the nucleus and regulates transcription of target genes involved in EMT. The Smad 6/7 complex can inhibit Smad 2/3 phosphorylation. In turn, Smurf-1 activity causes proteosomal degradation of the receptor. The arrow indicates a stimulating effect. The line ending with perpendicular bar indicates an inhibition

Text mining of the figure suggests these Homo sapiens genes: SMAD3, SMAD2, SMAD4, SMAD6, SMAD7, SMURF1, ZEB2, ZEB1
